L-Seryl-tRNA(Sec)
KEGG compound C06481

Properties
- Formula: C13H22NO12PR2(C5H8O6PR)n

Reactions
- ATP + L-Serine + tRNA(Sec) <=> AMP + Diphosphate + L-Seryl-tRNA(Sec) (R08218, EC 6.1.1.11)
- L-Seryl-tRNA(Sec) + Selenophosphoric acid <=> L-Selenocysteinyl-tRNA(Sec) + Orthophosphate (R08219, EC 2.9.1.1)
- L-Seryl-tRNA(Sec) + ATP <=> O-Phosphoseryl-tRNA(Sec) + ADP (R08223, EC 2.7.1.164)

Pathways
- Selenocompound metabolism (map00450)
- Aminoacyl-tRNA biosynthesis (map00970)

Comment
- Generic compound in reaction hierarchy
- Sec = selenocysteine

Cross-references
- PubChem: 8712
